Organism: Homo sapiens

Regulation collected from pathway and interaction resources:
1. MAP3K14 (Mitogen-activated protein kinase kinase kinase 14) acts on [this gene product] [PhosphoPoint, SPIKE; PMID 14743216, 17145710]
2. TBK1 (Serine/threonine-protein kinase TBK1) acts on [this gene product] [PhosphoPoint, SPIKE; PMID 14743216, 17145710]
3. CAMK2D (Calcium/calmodulin-dependent protein kinase type II subunit delta) acts on [this gene product] [HPRD, PhosphoPoint; PMID 12145273]
4. Signalling regulators without a cited paper, each activates [this gene product]: EIF1, EIF1AX, EIF2S2, EIF5, EIF5B, EIF6, RPS6KB1 [Wang]
5. AR (Androgen receptor) regulates transcription of [this gene product] [HTRIdb; PMID 20610535]
6. FOXP3 (Forkhead box protein P3) regulates transcription of [this gene product] [HTRIdb; PMID 20554955]
7. MYC (Myc proto-oncogene protein) induces transcription of [this gene product] [ENCODE-proximal, TFactS; PMID 11085504]
8. Binding partners, no direction known: RPL11 [HINT, Wang; PMID 23636399, 25901680, 25957688, 27665925, 29143818, 31080011, 31160784, 32268098, 32680882, 32687489, 33009412, 35271311, 36259929, 37020024, 37992713, 38227611]; RPS15 [HINT, Wang; PMID 23636399, 25901680, 25957688, 26155016, 27665925, 28723557, 28732596, 29143818, 29401259, 29875412, 31080011, 31160784, 32268098, 32680882, 32687489, 32744497, 32883864, 32908316, 32995777, 33009412, 33208940, 33289941, 33908345, 35489072, 35732735, 36259929, 36321656, 36951107, 37020024, 37733586, 37802027, 37992713, 38227611, 38287194, 38641729]; RPS19 [HINT, Wang; PMID 23636399, 25901680, 25957688, 26155016, 27665925, 28723557, 28732596, 29143818, 29875412, 31080011, 31160784, 32268098, 32680882, 32687489, 32744497, 32883864, 32908316, 32995777, 33009412, 33208940, 33289941, 33908345, 33961781, 35489072, 35732735, 36259929, 36321656, 36951107, 37020024, 37733586, 37802027, 37992713, 38227611, 38287194, 38641729]; RPS2 [HINT, Wang; PMID 33961781, 35271311]; RPS25 [HINT, Wang; PMID 23636399, 25901680, 25957688, 26155016, 27665925, 28723557, 28732596, 29143818, 29401259, 29875412, 31080011, 31160784, 32268098, 32680882, 32687489, 32744497, 32883864, 32908316, 32995777, 33009412, 33208940, 33289941, 33908345, 35489072, 35732735, 36259929, 36321656, 36951107, 37020024, 37733586, 37802027, 37992713, 38227611, 38287194, 38641729]

Intercellular roles and location: ecm, intracellular

Target: RPS18
Identifier: P62269
Protein name: Small ribosomal subunit protein uS13